L-Alanine + 2-Oxo-glutaric acid = Pyruvic acid + L-Glutamic acid ( Alanine,Aspartic acid and Asparagine metabolism )

Organism: Homo sapiens
Source: INOH (Pathway Commons 12) MI0020233

Steps:

Step 1: Transference
Equation: 2-Oxo-glutaric acid + L-Alanine <=> Pyruvic acid + L-Glutamic acid
Location: cell
Catalyst: GPT | GPT2
Follows, from another pathway: L-Alanine + Glyoxylic acid = Pyruvic acid + Glycine ( Alanine,Aspartic acid and Asparagine metabolism ); ATP + Pyruvic acid + CO2 + H2O = ADP + Oxaloacetic acid + Orthophosphate ( Alanine,Aspartic acid and Asparagine metabolism )

Genes (2): GPT, GPT2